UMP biosynthesis via de novo pathway in Thermotoga maritima (strain ATCC 43589 / DSM 3109 / JCM 10099 / NBRC 100826 / MSB8)

Class: Pyrimidine metabolism

Sub-pathway: (S)-dihydroorotate from bicarbonate
Step 1 of 3: Carbamoyl phosphate synthase small chain, gene carA (TM_0558), UniProt Q9WZ28, EC 6.3.5.5
  hydrogencarbonate + L-glutamine + 2 ATP + H2O = carbamoyl phosphate + L-glutamate + 2 ADP + phosphate + 2 H(+) [RHEA:18633]
  L-glutamine + H2O = L-glutamate + NH4(+) [RHEA:15889]
  Function: Small subunit of the glutamine-dependent carbamoyl phosphate synthetase (CPSase). CPSase catalyzes the formation of carbamoyl phosphate from the ammonia moiety of glutamine, carbonate, and phosphate donated by ATP, constituting the first step of 2 biosynthetic pathways, one leading to arginine and/or urea and the other to pyrimidine nucleotides. The small subunit (glutamine amidotransferase) binds and cleaves glutamine to supply the large subunit with the substrate ammonia.
  Evidence for the pathway: by sequence model
Step 1 of 3: Carbamoyl phosphate synthase large chain, gene carB (TM_0557), UniProt Q9WZ27, EC 6.3.4.16, 6.3.5.5
  hydrogencarbonate + L-glutamine + 2 ATP + H2O = carbamoyl phosphate + L-glutamate + 2 ADP + phosphate + 2 H(+) [RHEA:18633]
  hydrogencarbonate + NH4(+) + 2 ATP = carbamoyl phosphate + 2 ADP + phosphate + 2 H(+) [RHEA:18029]
  Cofactors: Mg(2+), Mn(2+)
  Evidence for the pathway: by sequence model
Step 2 of 3: Protein PyrBI, gene pyrBI (TM_1642), UniProt P96111, EC 2.1.3.2
  carbamoyl phosphate + L-aspartate = N-carbamoyl-L-aspartate + phosphate + H(+) [RHEA:20013]
Step 3 of 3: Putative dihydroorotase, gene pyrC (TM_0335), UniProt Q9WYH0, EC 3.5.2.3
  (S)-dihydroorotate + H2O = N-carbamoyl-L-aspartate + H(+) [RHEA:24296]
  Cofactors: Zn(2+)
  Function: Catalyzes the reversible cyclization of carbamoyl aspartate to dihydroorotate.
  Evidence for the pathway: by similarity

Sub-pathway: orotate from (S)-dihydroorotate (NAD(+) route)
Step 1 of 1: Dihydroorotate dehydrogenase B (NAD(+)), catalytic subunit, gene pyrD (TM_0333), UniProt Q9WYG8, EC 1.3.1.14
  (S)-dihydroorotate + NAD(+) = orotate + NADH + H(+) [RHEA:13513]
  Cofactors: FMN
  Location: Cytoplasm
  Function: Catalyzes the conversion of dihydroorotate to orotate with NAD(+) as electron acceptor.
Step 1 of 1: Putative dihydroorotate dehydrogenase B (NAD(+)), electron transfer subunit, gene pyrK (TM_0334), UniProt Q9WYG9
  Cofactors: [2Fe-2S] cluster, FAD
  Function: Responsible for channeling the electrons from the oxidation of dihydroorotate from the FMN redox center in the PyrD type B subunit to the ultimate electron acceptor NAD(+).

Sub-pathway: UMP from orotate
Step 1 of 2: Orotate phosphoribosyltransferase, gene pyrE (TM_0331), UniProt Q9WYG6, EC 2.4.2.10
  orotidine 5'-phosphate + diphosphate = orotate + 5-phospho-alpha-D-ribose 1-diphosphate [RHEA:10380]
  Cofactors: Mg(2+)
  Function: Catalyzes the transfer of a ribosyl phosphate group from 5-phosphoribose 1-diphosphate to orotate, leading to the formation of orotidine monophosphate (OMP).
  Evidence for the pathway: by sequence model
Step 2 of 2: Orotidine 5'-phosphate decarboxylase, gene pyrF (TM_0332), UniProt Q9WYG7, EC 4.1.1.23
  orotidine 5'-phosphate + H(+) = UMP + CO2 [RHEA:11596]
